ubiquitin-like-conjugating enzyme ATG10
KEGG ortholog K17888
Symbol: ATG10L, ATG10

[Pathways]
  Autophagy - other (map04136)
  Autophagy - yeast (map04138)
  Autophagy - animal (map04140)

[Functional classification]
  KEGG Orthology (KO) > Brite Hierarchies > Protein families: genetic information processing > Membrane trafficking
  KEGG Orthology (KO) > Brite Hierarchies > Protein families: genetic information processing > Ubiquitin system
  KEGG Orthology (KO) > Brite Hierarchies > Protein families: genetic information processing > Mitochondrial biogenesis
  Membrane trafficking > Autophagy > Autophagosome formation proteins > Atg12 conjugation proteins
  Ubiquitin system > Ubiquitin-conjugating enzymes (E2) > UBL-conjugating enzymes
  Mitochondrial biogenesis > Mitochondrial quality control factors > Mitophagy factors > Autophagy-related proteins

[Genes in model organisms]
  Homo sapiens (human): ATG10
  Mus musculus (house mouse): Atg10
  Drosophila melanogaster (fruit fly): Atg10
  Caenorhabditis elegans (nematode): atg-10
  Arabidopsis thaliana (thale cress): ATG10
  Rattus norvegicus (rat): Atg10
  Danio rerio (zebrafish): atg10
  Schizosaccharomyces pombe (fission yeast): atg10
  Oryza sativa japonica (Japanese rice): 9267420, 9267916

[References]
  Jiang H et al. Human adenovirus type 5 induces cell lysis through autophagy and autophagy-triggered caspase activity. J Virol 85:4720-9 (2011) doi:10.1128/JVI.02032-10
